Caption: LOX, 13-lipoxygenase; AOS, allene oxide synthase; AOC, Allene oxide cyclase; OPR3, OPDA reductase 3; OPCL1, OPC-8:0 CoA ligase 1; 13-HPOT, 13-hydroperoxylinoleic acid; OPDA, (9S, 13S)-12-oxo-phytodienoic acid; OPC-8:0, 3-oxo-2(2′-[Z]-pentenyl)cyclopentane-1-octanoic acid; OPC-8:0-CoA, 3-oxo-2-(cis-2′-pentenyl)-cyclopentane-1-octanoyl CoA.
Paper: Overexpression of Allene Oxide Cyclase Improves the Biosynthesis of Artemisinin in Artemisia annua L. Xu Lu, et al. PLoS One. 2014;9(3):e91741. PMC3958394, F1
Pathway figure: Overexpression of Allene Oxide Cyclase Improves the Biosynthesis of Artemisinin in Artemisia annua L
